Rtp4: innate immunity interactions
Curated in InnateDB. Organism: Mus musculus.

Complex of 45 interactors (physical association; Oasl1 dna, Irf7 dna, Fgl2 dna, Ccl5 dna, Edil3 dna, Hist1h2bb dna, Il10 dna, Rsad2 dna, Ccrn4l dna, Mx1 dna, Cd72 dna, Ifih1 dna, Cmpk2 dna, Zfp583 dna, Cbr2 dna, Oas3 dna, Mx2 dna, Gpr85 dna, Ifi27l2a dna, Bank1 dna, Olfr1230 dna, Oasl2 dna, Il27 dna, Stard6 dna, Ddx60 dna, Ddhd1 dna, Nusap1 dna, Nt5c3 dna, Rtp4 dna, Mrto4 dna, Cenpw dna, Htr2a dna, Siglec1 dna, Fbxo39 dna, Rad51 dna, Usp18 dna, Cdkn2c dna, Rdh14 dna, Plk1 dna, Ddx58 dna, Gm5129 dna, Dhx58 dna). chromatin immunoprecipitation assay, macrophage, bone marrow, PMID 22982991
Rtp4 interacts with Irf8 (physical association; Rtp4 dna). chromatin immunoprecipitation array, macrophage, ascites, PMID 21731497